Malonate-Decarboxylases-Malonyl-Form (cpd27488) in ModelSEED biochemistry

formula C32H46N8O24P3R2S, charge -3; SMILES *[NH2+][C@@H](COP(=O)([O-])OC[C@H]1O[C@H](O[C@@H]2[C@H](O)[C@@H](COP(=O)([O-])OP(=O)([O-])OCC(C)(C)[C@@H](O)C(=O)NCCC(=O)NCCSC(=O)CC(=O)[O-])O[C@H]2n2cnc3c(N)ncnc32)[C@H](O)[C@@H]1O)C(*)=O

Synonyms: a malonate decarboxylase (malonyl form); a malonyl-[holo malonate decarboxylase acyl-carrier protein]

MetaCyc Malonate-Decarboxylases-Malonyl-Form

Formed in:
- Malonyl-CoA + Malonate-Decarboxylases-Thiol-Form <=> CoA + Malonate-Decarboxylases-Malonyl-Form (rxn25791, EC 2.3.1.-)
- Malonate + Malonate-Decarboxylases-Acetyl-Form <=> Acetate + Malonate-Decarboxylases-Malonyl-Form (rxn25792, EC 2.3.1.187)
- Malonyl-CoA + Holo-malonate-decarboxylases <=> CoA + Malonate-Decarboxylases-Malonyl-Form (rxn45571)
Consumed in:
- H+ + Malonate-Decarboxylases-Malonyl-Form <=> CO2 + Malonate-Decarboxylases-Acetyl-Form (rxn25793, EC 4.1.1.87)
- Biotinylated-MadF-Proteins + Malonate-Decarboxylases-Malonyl-Form <=> Carboxylated-Biotinylated-MadF-Proteins + Malonate-Decarboxylases-Acetyl-Form (rxn25830, EC 2.1.3.10)
- Biotinylated-MadF-Proteins + Malonate-Decarboxylases-Malonyl-Form <=> Malonate-Decarboxylases-Acetyl-Form (rxn47536, EC 2.1.3.10)